# RNF220 (ring finger protein 220)

Organism: Bos taurus
Source: UbiBrowser, known E3 ligase substrates

E3 family: RING

Substrates (1):
- RNF220 (ring finger protein 220): PMID 22199232
